MYL2: pathway-derived functional interactions
Reactome functional interaction network. Organism: Homo sapiens.

- MYL2 acts on [catalysis, same complex, shared input] ACTN2, ACTN3, DES, DMD, MYBPC1, MYBPC2, MYBPC3, NEB, TCAP, TMOD1, TNNC1, TNNC2, TNNI1, TNNI2, TNNI3, TNNT1, TNNT2, TNNT3, TPM1, TPM2, TPM3, TPM4, TTN, VIM.
- MYL2 acts on and is acted on by [catalysis, same complex, shared input] MYH3, MYH6, MYH8.
- MYL2 acts on and is acted on by [catalysis, shared input] MYL1, MYL3, MYL4.
- MYL2 is acted on by [activation] CDC42BPA, CIT, MYLK, PPP1R12A, PPP1R12B, ROCK2.
- MYL2 is acted on by [expression control] CTCF, EP300, MEF2A, MEF2C, SRF.
- MYL2 is functionally linked, without direction, to [activation, inhibition] ROCK1.